L-rhamnose metabolism in Escherichia coli O6:H1 (strain CFT073 / ATCC 700928 / UPEC)

Class: Carbohydrate metabolism

Member: L-rhamnose mutarotase, gene rhaM (c4850), UniProt Q8FBE2, EC 5.1.3.32
  alpha-L-rhamnose = beta-L-rhamnose [RHEA:25584]
  Location: Cytoplasm
  Function: Involved in the anomeric conversion of L-rhamnose.
  Evidence for the pathway: by sequence model
